Possible Homo sapiens genes, matched automatically to the figure's text: TRADD, TRAF2, BAD, BAX, JUN, FOS, BID, CCND1, MMP9

Caption: JNK regulation of cell cycle progression, cell adhesion, and cell apoptosis. In response to extracellular cytokines such as TNFα, JNK induces the phosphorylation of p53 and activation of p73. This process leads to the upregulation of the proapoptotic proteins (e.g., Bad, Bim, Bid, Bax, Puma) and Smac/Diablo and the downregulation of the antiapoptotic proteins (e.g., Bcl-2, Bcl-x, and Mcl-1). In parallel, JNK regulates cell cycle, cell adhesion, and cell migration through the activation of AP1 target genes.
Paper: The JNK Signaling Pathway in Inflammatory Skin Disorders and Cancer . Manel B. Hammouda, et al. Cells. 2020 Apr;9(4):857. PMC7226813, F2
Pathway figure: JNK regulation of cell cycle progression, cell adhesion, and cell apoptosis
